N-(1-(4-(5-chloro-2-oxo-2,3-dihydro-1H-benzo(d)imidazol-1-yl)piperidin-1-yl)propan-2-yl)-2-naphthamide
Homo sapiens, Comparative Toxicogenomics Database, MeSH C585271

Interactions in context:
- N-(1-(4-(5-chloro-2-oxo-2,3-dihydro-1H-benzo(d)imidazol-1-yl)piperidin-1-yl)propan-2-yl)-2-naphthamide inhibits the reaction [Oxidopamine affects the localization of RELA protein] (PMID 31247335)

Effects on cell and tissue processes:
- N-(1-(4-(5-chloro-2-oxo-2,3-dihydro-1H-benzo(d)imidazol-1-yl)piperidin-1-yl)propan-2-yl)-2-naphthamide inhibits the reaction [Oxidopamine results in decreased cellular metabolic process], in Neurons, Cell Line, Tumor (PMID 31247335)
